Relations of Homo sapiens OR6V1 in Comparative Toxicogenomics Database, through Pathway Commons

OR6V1 is affected by benzo[a]pyrene [PMID 27901495].